Thermodynamics of the reactions of methylitaconate ?-isomerase (EC 5.3.3.6), NIST TECRDB

methylitaconate(aq) = dimethylmaleate(aq)
  Kung H.-F.; Stadtman T.C.; J. Biol. Chem.; 246 3378 (1971). Method: spectrophotometry. Buffer: potassium phosphate.
  - K' 3.4, T 307.15 K, pH 7.9, rating B